SNX25 (sorting nexin 25)
Signalling relations curated in SPIKE. Organism: Homo sapiens.

Interacts with: SH3GL3 (Y2H) [PMID 16169070]